Cotinine
organism not stated, Comparative Toxicogenomics Database, MeSH D003367

Cotinine results in decreased activity of protein:
- CYP2E1 (PMID 25221795)

Interactions in context:
- CYP2A6 protein results in increased chemical synthesis of Cotinine (PMID 11353760, 23936477)
- CYP2A6 protein results in increased metabolism of Cotinine (PMID 23936477)
- [CYP2A6 protein results in increased metabolism of Cotinine] which results in increased chemical synthesis of hydroxycotinine (PMID 23936477)
- [CYP2A6 protein results in increased metabolism of Nicotine] which results in increased chemical synthesis of Cotinine (PMID 23936477)
